# MAFA
Type: protein
Organism: Homo sapiens
Identifier: Q8NHW3
Protein name: Transcription factor MafA

Curated causal relations that act on it:
GSK3A (Glycogen synthase kinase-3 alpha) up-regulates the activity of MAFA by phosphorylation at Thr57 (LSSTPLStPCSSVPS), Thr53 (PPGSLSStPLSTPCS), Ser49 (CHRLPPGsLSSTPLS), Ser61 (PLSTPCSsVPSSPSF).
  Evidence (PMID 18042454; Homo sapiens): We also demonstrate that gsk-3 triggers mafa sequential phosphorylation on residues s61, t57, t53, and s49 /we demonstrated that phosphorylation by gsk-3 is conserved among the large maf proteins. It couples ubiquitination/degradation and transcriptional activation and modulates maf biological activity./ Taken together, these results suggest that, in contrast to what can be expected from ubiquitination/degradation, gsk-3-mediated mafa phosphorylation increases its transactivating ability, thereby controlling its biological activity.

GSK3B (Glycogen synthase kinase-3 beta) up-regulates the activity of MAFA by phosphorylation at Ser61 (PLSTPCSsVPSSPSF), Thr57 (LSSTPLStPCSSVPS), Thr53 (PPGSLSStPLSTPCS), Ser49 (CHRLPPGsLSSTPLS).
  Evidence (PMID 18042454; Homo sapiens): We also demonstrate that gsk-3 triggers mafa sequential phosphorylation on residues s61, t57, t53, and s49 /we demonstrated that phosphorylation by gsk-3 is conserved among the large maf proteins. It couples ubiquitination/degradation and transcriptional activation and modulates maf biological activity./ Taken together, these results suggest that, in contrast to what can be expected from ubiquitination/degradation, gsk-3-mediated mafa phosphorylation increases its transactivating ability, thereby controlling its biological activity.

MAPK1 (Mitogen-activated protein kinase 1) up-regulates the activity of MAFA by phosphorylation at Ser14 (MGAELPSsPLAIEYV), Ser65 (PCSSVPSsPSFCAPS).
  Evidence (PMID 11416124; Homo sapiens, HeLa cell): In the present study, we provide the first evidence that MafA is phosphorylated and that its biological properties strongly rely upon phosphorylation of serines 14 and 65, two residues located in the transcriptional activating domain within a consensus for phosphorylation by mitogen-activated protein kinases and which are conserved among Maf proteins. These residues are phosphorylated by ERK2 but not by p38, JNK, and ERK5 in vitro.
  Evidence (PMID 11416124; Homo sapiens, HeLa cell): These residues are phosphorylated by erk2 but not by p38, jnk, and erk5 in vitro. However, the contribution of the mek/erk pathway to mafa phosphorylation in vivo appears to be moderate, implicating another kinase. The integrity of serine 14 and serine 65 residues is required for transcriptional activity, since their mutation into alanine severely impairs mafa capacity to activate transcription.

GSK3A (Glycogen synthase kinase-3 alpha) destabilizes MAFA by phosphorylation at Ser49 (CHRLPPGsLSSTPLS), Ser61 (PLSTPCSsVPSSPSF), Thr53 (PPGSLSStPLSTPCS), Thr57 (LSSTPLStPCSSVPS).
  Evidence (PMID 18042454; Homo sapiens): We also demonstrate that gsk-3 triggers mafa sequential phosphorylation on residues s61, t57, t53, and s49 /we demonstrated that phosphorylation by gsk-3 is conserved among the large maf proteins. It couples ubiquitination/degradation and transcriptional activation and modulates maf biological activity./ Taken together, these results suggest that, in contrast to what can be expected from ubiquitination/degradation, gsk-3-mediated mafa phosphorylation increases its transactivating ability, thereby controlling its biological activity.

GSK3B (Glycogen synthase kinase-3 beta) destabilizes MAFA by phosphorylation at Thr53 (PPGSLSStPLSTPCS), Ser49 (CHRLPPGsLSSTPLS), Thr57 (LSSTPLStPCSSVPS), Ser61 (PLSTPCSsVPSSPSF).
  Evidence (PMID 18042454; Homo sapiens): We also demonstrate that gsk-3 triggers mafa sequential phosphorylation on residues s61, t57, t53, and s49 /we demonstrated that phosphorylation by gsk-3 is conserved among the large maf proteins. It couples ubiquitination/degradation and transcriptional activation and modulates maf biological activity./ Taken together, these results suggest that, in contrast to what can be expected from ubiquitination/degradation, gsk-3-mediated mafa phosphorylation increases its transactivating ability, thereby controlling its biological activity.